Pathway: arachidonate metabolism
Organism: Felis catus (Cat) (Felis silvestris catus)

Class: Lipid metabolism

Member: Cytochrome P450 1A2, gene CYP1A2, UniProt Q5KQT6, EC 1.14.14.1, 4.2.1.152
  an organic molecule + reduced [NADPH--hemoprotein reductase] + O2 => an alcohol + oxidized [NADPH--hemoprotein reductase] + H2O + H(+) [RHEA:17149]
  17beta-estradiol + reduced [NADPH--hemoprotein reductase] + O2 => 2-hydroxy-17beta-estradiol + oxidized [NADPH--hemoprotein reductase] + H2O + H(+) [RHEA:47212]
  17beta-estradiol + reduced [NADPH--hemoprotein reductase] + O2 => 4-hydroxy-17beta-estradiol + oxidized [NADPH--hemoprotein reductase] + H2O + H(+) [RHEA:47280]
  estrone + reduced [NADPH--hemoprotein reductase] + O2 => 2-hydroxyestrone + oxidized [NADPH--hemoprotein reductase] + H2O + H(+) [RHEA:47208]
  estrone + reduced [NADPH--hemoprotein reductase] + O2 => 4-hydroxyestrone + oxidized [NADPH--hemoprotein reductase] + H2O + H(+) [RHEA:47292]
  cholesterol + reduced [NADPH--hemoprotein reductase] + O2 => 25-hydroxycholesterol + oxidized [NADPH--hemoprotein reductase] + H2O + H(+) [RHEA:50256]
  all-trans-retinol + reduced [NADPH--hemoprotein reductase] + O2 => all-trans-retinal + oxidized [NADPH--hemoprotein reductase] + 2 H2O + H(+) [RHEA:42092]
  all-trans-retinal + reduced [NADPH--hemoprotein reductase] + O2 => all-trans-retinoate + oxidized [NADPH--hemoprotein reductase] + H2O + 2 H(+) [RHEA:42088]
  (5Z,8Z,11Z,14Z)-eicosatetraenoate + reduced [NADPH--hemoprotein reductase] + O2 => (14R,15S)-epoxy-(5Z,8Z,11Z)-eicosatrienoate + oxidized [NADPH--hemoprotein reductase] + H2O + H(+) [RHEA:49860]
  (5Z,8Z,11Z,14Z)-eicosatetraenoate + reduced [NADPH--hemoprotein reductase] + O2 => (14S,15R)-epoxy-(5Z,8Z,11Z)-eicosatrienoate + oxidized [NADPH--hemoprotein reductase] + H2O + H(+) [RHEA:49856]
  (5Z,8Z,11Z,14Z,17Z)-eicosapentaenoate + reduced [NADPH--hemoprotein reductase] + O2 => (17R,18S)-epoxy-(5Z,8Z,11Z,14Z)-eicosatetraenoate + oxidized [NADPH--hemoprotein reductase] + H2O + H(+) [RHEA:39779]
  (4Z,7Z,10Z,13Z,16Z,19Z)-docosahexaenoate + reduced [NADPH--hemoprotein reductase] + O2 => (19R,20S)-epoxy-(4Z,7Z,10Z,13Z,16Z)-docosapentaenoate + oxidized [NADPH--hemoprotein reductase] + H2O + H(+) [RHEA:52120]
  (5S)-hydroperoxy-(6E,8Z,11Z,14Z)-eicosatetraenoate => 5-oxo-(6E,8Z,11Z,14Z)-eicosatetraenoate + H2O [RHEA:48632]
  (12S)-hydroperoxy-(5Z,8Z,10E,14Z)-eicosatetraenoate => 12-oxo-(5Z,8Z,10E,14Z)-eicosatetraenoate + H2O [RHEA:37947]
  (15S)-hydroperoxy-(5Z,8Z,11Z,13E)-eicosatetraenoate => 15-oxo-(5Z,8Z,11Z,13E)-eicosatetraenoate + H2O [RHEA:48636]
  (13S)-hydroperoxy-(9Z,11E)-octadecadienoate => 13-oxo-(9Z,11E)-octadecadienoate + H2O [RHEA:48716]
  (5Z,8Z,11Z,14Z)-eicosatetraenoate + reduced [NADPH--hemoprotein reductase] + O2 => 13-hydroxy-(5Z,8Z,11Z,14Z)-eicosatetraenoate + oxidized [NADPH--hemoprotein reductase] + H2O + H(+) [RHEA:52292]
  (5Z,8Z,11Z,14Z)-eicosatetraenoate + reduced [NADPH--hemoprotein reductase] + O2 => 19-hydroxy-(5Z,8Z,11Z,14Z)-eicosatetraenoate + oxidized [NADPH--hemoprotein reductase] + H2O + H(+) [RHEA:39759]
  (9Z,12Z)-octadecadienoate + reduced [NADPH--hemoprotein reductase] + O2 => 11-hydroxy-(9Z,12Z)-octadecadienoate + oxidized [NADPH--hemoprotein reductase] + H2O + H(+) [RHEA:52284]
  Cofactors: heme
  Location: Endoplasmic reticulum membrane; Peripheral membrane protein. Microsome membrane; Peripheral membrane protein
  Function: A cytochrome P450 monooxygenase involved in the metabolism of various endogenous substrates, including fatty acids, steroid hormones and vitamins. Mechanistically, uses molecular oxygen inserting one oxygen atom into a substrate, and reducing the second into a water molecule, with two electrons provided by NADPH via cytochrome P450 reductase (NADPH--hemoprotein reductase). Catalyzes the hydroxylation of carbon-hydrogen bonds. Exhibits high catalytic activity for the formation of hydroxyestrogens from estrone (E1) and 17beta-estradiol (E2), namely 2-hydroxy E1 and E2. Metabolizes cholesterol toward 25-hydroxycholesterol, a physiological regulator of cellular cholesterol homeostasis. May act as a major enzyme for all-trans retinoic acid biosynthesis in the liver. Catalyzes two successive oxidative transformation of all-trans retinol to all-trans retinal and then to the active form all-trans retinoic acid. Primarily catalyzes stereoselective epoxidation of the last double bond of polyunsaturated fatty acids (PUFA), displaying a strong preference for the (R,S) stereoisomer. Catalyzes bisallylic hydroxylation and omega-1 hydroxylation of PUFA. May also participate in eicosanoids metabolism by converting hydroperoxide species into oxo metabolites (lipoxygenase-like reaction, NADPH-independent). Plays a role in the oxidative metabolism of xenobiotics. Catalyzes the N-hydroxylation of heterocyclic amines and the O-deethylation of phenacetin. Metabolizes caffeine via N3-demethylation.
  Evidence for the pathway: by similarity
